Left side:
- L-aspartyl-L-lysine [Asp-Lys zwitterion] (outside): CHEBI:229953; formula C10H19N3O5, charge 0; SMILES [NH3+]CCCC[C@H](NC(=O)[C@@H]([NH3+])CC(=O)[O-])C(=O)[O-]
Right side:
- L-aspartyl-L-lysine [Asp-Lys zwitterion] (inside): CHEBI:229953; formula C10H19N3O5, charge 0; SMILES [NH3+]CCCC[C@H](NC(=O)[C@@H]([NH3+])CC(=O)[O-])C(=O)[O-]
Reaction SMILES (left to right): [NH3+]CCCC[C@H](NC(=O)[C@@H]([NH3+])CC(=O)[O-])C(=O)[O-]>>[NH3+]CCCC[C@H](NC(=O)[C@@H]([NH3+])CC(=O)[O-])C(=O)[O-]
Status: approved, transport across a membrane, chemically balanced.

Enzymes curated in Swiss-Prot (6 proteins, 6 organisms):
- Homo sapiens (Human): MFSD1, Lysosomal dipeptide transporter MFSD1 (Q9H3U5; experimental; PMID:38507452)
- Bos taurus (Bovine): MFSD1, Lysosomal dipeptide transporter MFSD1 (Q1JQC1; by similarity)
- Danio rerio (Zebrafish) (Brachydanio rerio): mfsd1, Lysosomal dipeptide transporter MFSD1 (Q32LQ6; by similarity)
- Gallus gallus (Chicken): MFSD1, Lysosomal dipeptide transporter MFSD1 (Q5ZIT9; by similarity)
- Mus musculus (Mouse): Mfsd1, Lysosomal dipeptide transporter MFSD1 (Q9DC37; by similarity)
- Pongo abelii (Sumatran orangutan) (Pongo pygmaeus abelii): MFSD1, Lysosomal dipeptide transporter MFSD1 (Q5R8G5; by similarity)

Literature: PMID:38507452

These participants make up RHEA:79411: L-aspartyl-L-lysine(out) = L-aspartyl-L-lysine(in)
Specific form of: L-alpha-aminoacyl-L-lysine(out) = L-alpha-aminoacyl-L-lysine(in) (RHEA:79383)
